EC 2.1.1.167: 27S pre-rRNA (guanosine(2922)-2'-O)-methyltransferase

Reaction catalysed:
- guanosine(2922) in 27S pre-rRNA + S-adenosyl-L-methionine = 2'-O-methylguanosine(2922) in 27S pre-rRNA + S-adenosyl-L-homocysteine + H(+)
Comments:
- Spb1p is a site-specific 2'-O-ribose RNA methyltransferase that catalyzes the formation of 2'-O-methylguanosine(2922), a universally conserved position of the catalytic center of the ribosome that is essential for translation.
- 2'-O-methylguanosine(2922) is formed at a later stage of the processing, during the maturation of of the 27S pre-rRNA.
- In absence of snR52, Spb1p can also catalyze the formation of uridine(2921).
Class: Transferases (EC 2.-.-.-) > Transferring one-carbon groups (EC 2.1.-.-) > Methyltransferases (EC 2.1.1.-)
Rhea reactions: guanosine(2922) in 27S pre-rRNA + S-adenosyl-L-methionine = 2'-O-methylguanosine(2922) in 27S pre-rRNA + S-adenosyl-L-homocysteine + H(+) (RHEA:42724)

Swiss-Prot proteins (1 in 1 organisms):
- Saccharomyces cerevisiae (strain ATCC 204508 / S288c) (Baker's yeast): SPB1 (P25582)
